3-phosphonomethylmalate (cpd31929) in ModelSEED biochemistry

formula C5H6O8P, charge -3, mass 225.071; SMILES O=C([O-])C(O)C(CP(=O)([O-])O)C(=O)[O-]; InChIKey GYZWJVABCVOQAV-UHFFFAOYSA-K

MetaCyc CPD-15964

Formed in:
- (R)-2-(phosphomethyl)malate <=> 3-phosphonomethylmalate (rxn42016)
Consumed in:
- H+ + Acceptor + 3-phosphonomethylmalate <=> CO2 + 2-Oxo-4-phosphonobutanoate + Donor-H2 (rxn42958)